Organism: Homo sapiens
EC: 4.1.1.90

## Reactions catalysed
Reduced Vitamin K (phylloquinone) + Oxygen + Carbon dioxide + [peptidyl]-glutamate => Vitamin K1 2,3-epoxide + Water + [Peptidyl]-4-carboxyglutamate
Reduced Vitamin K (phylloquinone) => Vitamin K1 2,3-epoxide
Precursors of Prothrombin and coagulation factors VII, IX, ad X => Prothrombin and coagulation factors VII, IX and X
Reduced Vitamin K (phylloquinone) + [Prothrombin]-Propionic acid + Oxygen + Carbon dioxide => Vitamin K1 2,3-epoxide + [Prothrombin]-Methylmalonic acid + Water
Peptidyl-4-carboxyglutamate + Phylloquinol + Carbon dioxide + Oxygen => Peptidyl-glutamate + Vitamin K1 2,3-epoxide + Water

## Function
Mediates the vitamin K-dependent carboxylation of glutamate residues to calcium-binding gamma-carboxyglutamate (Gla) residues with the concomitant conversion of the reduced hydroquinone form of vitamin K to vitamin K epoxide.

Enzyme or complex: Vitamin K-dependent gamma-carboxylase (GGCX, UniProt P38435)